LPS-assembly protein LptD (gene LPTD, UniProt A1A7A3, HMDBP13822)

Organism: Escherichia coli APEC O1
Specific function: Together with LptE, is involved in the assembly of lipopolysaccharide (LPS) at the surface of the outer membrane.
Domains: LptD (PF04453), LptD_N (PF03968)

Associated metabolites:
Lipopolysaccharide

Gene Ontology:
Biological process: response to organic substance; Gram-negative-bacterium-type cell outer membrane assembly; lipopolysaccharide transport
Cellular component: cell outer membrane

References:
PMID 17293413